CDP-diacylglycerol biosynthesis in Staphylococcus aureus (strain N315)

Class: Phospholipid metabolism

Sub-pathway: CDP-diacylglycerol from sn-glycerol 3-phosphate
Step 3 of 3: Phosphatidate cytidylyltransferase, gene cdsA (SA1104), UniProt Q7A5Y4, EC 2.7.7.41
  a 1,2-diacyl-sn-glycero-3-phosphate + CTP + H(+) => a CDP-1,2-diacyl-sn-glycerol + diphosphate [RHEA:16229]
  Location: Cell membrane; Multi-pass membrane protein
  Function: Transferase that catalyzes the synthesis of a CDP-diacylglycerol (CDP-DAG), the activated form of a phosphatidate.
  Evidence for the pathway: by similarity
